beta-Paxitriol <=> Janthitrem C
KEGG reaction R10569

Equation
beta-Paxitriol <=> Janthitrem C

Compounds
beta-Paxitriol (C20593, C27H35NO4)
Janthitrem C (C20601, C37H47NO4)

Substrate-product pairs
beta-Paxitriol / Janthitrem C (RC03246)

Pathways
Indole diterpene alkaloid biosynthesis (map00403)

Comment
unclear reaction
